Krt16 (MGI:MGI:96690)
Organism: Mus musculus
Type: Gene Ontology causal activity model

Annotated activities:
- Krt16 acts causally upstream of or within intermediate filament cytoskeleton organization [direct assay: PMID 12445204]
- Krt16 has structural constituent of cytoskeleton [direct assay: PMID 12445204]
Other statements:
- Krt16 (located in intermediate filament) [direct assay: PMID 12445204]